cortisol + NADPH + H(+) = 5beta-dihydrocortisol + NADP(+)
Rhea reaction RHEA:46644

Left side:
- cortisol: CHEBI:17650; formula C21H30O5, charge 0; SMILES C[C@]12CCC(=O)C=C1CC[C@@H]1[C@@H]2[C@@H](O)C[C@@]2(C)[C@H]1CC[C@]2(O)C(=O)CO
- NADPH [NADPH(4−)]: CHEBI:57783; formula C21H26N7O17P3, charge -4; SMILES NC(=O)C1=CN([C@@H]2O[C@H](COP(=O)([O-])OP(=O)([O-])OC[C@H]3O[C@@H](n4cnc5c(N)ncnc54)[C@H](OP(=O)([O-])[O-])[C@@H]3O)[C@@H](O)[C@H]2O)C=CC1
- H(+) [hydron]: CHEBI:15378; formula H, charge 1; SMILES [H+]
Right side:
- 5beta-dihydrocortisol [5β-dihydrocortisol]: CHEBI:732; formula C21H32O5, charge 0; SMILES C[C@]12CCC(=O)C[C@H]1CC[C@@H]1[C@@H]2[C@@H](O)C[C@@]2(C)[C@H]1CC[C@]2(O)C(=O)CO
- NADP(+) [NADP(3−)]: CHEBI:58349; formula C21H25N7O17P3, charge -3; SMILES NC(=O)c1ccc[n+]([C@@H]2O[C@H](COP(=O)([O-])OP(=O)([O-])OC[C@H]3O[C@@H](n4cnc5c(N)ncnc54)[C@H](OP(=O)([O-])[O-])[C@@H]3O)[C@@H](O)[C@H]2O)c1
Reaction SMILES (left to right): [H][C@@]12CC[C@](O)(C(=O)CO)[C@@]1(C)C[C@H](O)[C@@]1([H])[C@@]2([H])CCC2=CC(=O)CC[C@@]21C.NC(=O)C1=CN([C@@H]2O[C@H](COP(=O)([O-])OP(=O)([O-])OC[C@H]3O[C@@H](N4C=NC5=C4N=CN=C5N)[C@H](OP(=O)([O-])[O-])[C@@H]3O)[C@@H](O)[C@H]2O)C=CC1.[H+]>>[H][C@]12CC[C@@]3([H])[C@]4([H])CC[C@](O)(C(=O)CO)[C@@]4(C)C[C@H](O)[C@]3([H])[C@@]1(C)CCC(=O)C2.NC(=O)C1=CC=C[N+]([C@@H]2O[C@H](COP(=O)([O-])OP(=O)([O-])OC[C@H]3O[C@@H](N4C=NC5=C4N=CN=C5N)[C@H](OP(=O)([O-])[O-])[C@@H]3O)[C@@H](O)[C@H]2O)=C1
Status: approved, chemically balanced.
Gene Ontology function: GO:0047787 Delta4-3-oxosteroid 5beta-reductase activity
Cross-references: MetaCyc RXN-23679
Specific form of: a 3-oxo-5beta-steroid + NADP(+) = a 3-oxo-Delta(4)-steroid + NADPH + H(+) (RHEA:54412)

Enzymes curated in Swiss-Prot (4 proteins, 4 organisms):
- Homo sapiens (Human): AKR1D1, Aldo-keto reductase family 1 member D1 (P51857; physiological direction left-to-right; experimental; PMID:21255593)
- Mus musculus (Mouse): Akr1d1, Aldo-keto reductase family 1 member D1 (Q8VCX1; physiological direction left-to-right; by similarity)
- Oryctolagus cuniculus (Rabbit): AKR1D1, Aldo-keto reductase family 1 member D1 (Q9TV64; physiological direction left-to-right; by similarity)
- Rattus norvegicus (Rat): Akr1d1, Aldo-keto reductase family 1 member D1 (P31210; physiological direction left-to-right; by similarity)

Literature: PMID:7508385, PMID:21255593
